References for The Calcimycin or A23187 Carrier-type Ionophore (Calcimycin) Family (TC 2.B.11)

Stern, P.H. (1977). Ionophores. Chemistry, physiology and potential applications to bone biology. Clin Orthop Relat Res 273-298.